Pathway figure: RLR signaling pathway and its negative regulatory molecules
Paper: Negative Regulation of Cytoplasmic RNA-Mediated Antiviral Signaling. Akihiko Komuro, et al. Cytokine. ;43(3):350-358. PMC2575845, F1
Candidate Homo sapiens genes, from OCR of the figure and alias matching: RNF125, TRIM25, ISG15, CYLD, TRAF6, FADD, NLRX1, TRAF3, TBK1, IRF3

Caption: RLR signaling pathway and its negative regulatory molecules. Positive signals and molecules are indicated as black arrows and black letters, respectively. Negative signals and negative regulators are indicated as red lines and red letters. For references, see text. Abbreviations; NSV: Negative stranded virus; PSV: Positive stranded virus; RIG-I: retinoic acid inducible gene-I; MDA5: melanoma differentiated-associated gene-5; LGP2: laboratory of genetics and physiology-2; RNF125: ring-finger protein 125: TRIM25: tripartite motif 25; SIKE: Suppressor of IKKε; DAK: Dihydroxyacetone kinase; FADD: Fas-Associated protein with Death Domain; DUBA: Deubiquitinating enzyme A; TRAF: tumor necrosis factor receptor-associated factor; Ub: Ubiquitin; CYLD: cylindromatosis; ATG: Autophagy-related gene; NLR: nucleotide-binding domain and leucine-rich repeat.
